Reaction catalysed:
- actinomycin + H2O = actinomycinic monolactone

This is EC 3.1.1.39, actinomycin lactonase.
Class: Hydrolases (EC 3.-.-.-) > Acting on ester bonds (EC 3.1.-.-) > Carboxylic ester hydrolases (EC 3.1.1.-)
